Diagram of proposed mRNA translation control pathways
Post-transcriptional regulation in the myo1Δ mutant of Saccharomyces cerevisiae. Marielis E Rivera-Ruiz, et al. BMC Genomics. 2010;11:690-690. PMC3017085, F9

Diagram of proposed mRNA translation control pathways. Translating mRNAs are normally associated with eIF4F, which ultimately leads to the initiation of protein synthesis. In a process that can be mediated by stress sensors in the yeast cell plasma membrane, non-translating mRNAs may become associated with P-bodies that may lead to either mRNA decay or temporary sequestration of mRNAs for subsequent retrieval to the translating mRNA pool after adaptation to the stress. A novel eIF2α-P-containing complex is proposed as an alternative pathway for sequestration of non-translating RP mRNAs (blue-lined box). Asterisks identify immunoprecipitated proteins that were associated to translating or non-translating mRNAs in this study.
